MNXR120275: reaction in the MetaNetX namespace

Reaction: benzoyl-holothin (MNXM1100681) + CoA (MNXM727276) = holothin (MNXM1100758) + benzoyl-CoA (MNXM1363941)
Mass and charge balanced.
EC numbers: 2.3.1

The same reaction in each source database:
- MetaCyc RXN-16661: benzoyl-CoA + holothin => benzoyl-holothin + coenzyme A
- ModelSEED rxn47091: Benzoyl-CoA + 6-amino-4H-[1,2]dithiolo[4,3-b]pyrrol-5-one = CoA + benzoyl-holothin
